Possible Homo sapiens genes, matched automatically to the figure's text: TNKS, CTNNB1, APC, BCL9, LRP6, LRP5

Caption: Inhibitors of Wnt signalling. (A) Following Wnt/FZD receptor binding (not shown), recruitment of the scaffolding protein AXIN to the receptor complex leads to inhibition of GSK3B and the β‐catenin destruction complex, which allows newly synthesized β‐catenin to accumulate and translocate to the nucleus (orange arrows), where it binds with co‐factors to form a transcriptionally active complex. Indicated are some of the inhibitors that target various intracellular nodes of Wnt signal transduction that could have therapeutic benefit for gastric cancer patients with APC, AXIN or CTNNB1 mutations. (B) Wnt signalling (WNT) can be inhibited at the cell surface by various pathway inhibitors such as sFRPs and DKK, which bind to Wnt and LRP5/6 respectively. Other approaches target Wnt signalling using small molecules that inhibit porcupine (PORCN), which prevent the secretion of Wnt from the endoplasmic reticulum (yellow arrow). In addition, FZD receptor‐blocking antibodies (vantictumab) and decoy FZD receptors (ipafricept) inhibit Wnt signalling by blocking FZD receptors and sequestering Wnts respectively. Gastric cancer patients with RNF43 mutations or overexpression of Wnt and/or FZD receptors would probably benefit from these types of Wnt inhibitors.
Paper: Winding back Wnt signalling: potential therapeutic targets for treating gastric cancers. Dustin J Flanagan, et al. Br J Pharmacol. 2017 Dec;174(24):4666-4683. PMC5727303, F2
Pathway figure: Inhibitors of Wnt signalling
